a holo ACP domain within [AprA PKS] (cpd48601) in ModelSEED biochemistry

formula C14H26N3O8PR2S, charge 0; SMILES *[NH2+][C@@H](COP(=O)([O-])OCC(C)(C)[C@@H](O)C(=O)NCCC(=O)NCCS)C(*)=O

MetaCyc AprA-ACP-Domain

Formed in:
- NADPH + 2 H+ + Malonyl-CoA + a holo ACPI domain within [AprB PKS] + pivaloyl-[ACP domain within AprA PKS] <=> NADP + CoA + CO2 + (3S)-3-hydroxy-4,4-dimethylbutanoyl-[ACPI domain within AprB PKS] + a holo ACP domain within [AprA PKS] (rxn57753)
Consumed in:
- Malonyl-CoA + a holo ACP domain within [AprA PKS] <=> CoA + malonyl-[ACP domain within AprA PKS] (rxn57806)